LSM8 (Homo sapiens): relations recorded in Comparative Toxicogenomics Database
Gene-to-gene relations here were derived automatically, often by joining two papers through a shared chemical. They need not mean that one gene acts on the other.

LSM8 has its expression controlled by FGF2 [PMID 37664457]; NOG [PMID 27188386].
LSM8 has its state changed by AQP7 [PMID 11972053, 32406909]; AQP9 [PMID 11972053, 19341753, 32406909]; AS3MT [PMID 28537708, 32406909]; CTSL [PMID 23968587, 32406909]; GSTO1 [PMID 16930657, 32406909]; PNP [PMID 12928150, 19248796, 32406909]; SLCO1B1 [PMID 16479312, 32406909].
LSM8 is affected by 2-palmitoylglycerol [PMID 37199045]; CGP 52608 [PMID 28238834]; Resveratrol [PMID 23557933]; all-trans-retinoic acid [PMID 33167477]; arsenite(3-) [PMID 32406909]; bisphenol A [PMID 31601247, 37567409]; cyclosporin A [PMID 20106945]; disodium selenite [PMID 18175754]; dorsomorphin [PMID 27188386]; entinostat [PMID 26272509, 27188386]; hydrogen peroxide [PMID 18951874]; ivermectin [PMID 32959892]; methylmercury chloride [PMID 28001369]; ozone [PMID 35430440]; ribonucleotide; theophylline [PMID 18951874]; trichostatin A [PMID 26272509, 27188386]; valproic acid [PMID 25192806, 25979313, 26272509, 27188386, 28001369].
LSM8 is in a complex with G3BP1 [PMID 17620012]; RORA.